One subsystem of Staphylococcus aureus N315 (BioModels MODEL2007150001), a genome-scale metabolic model of Staphylococcus aureus: 4 reactions.
The model assigns no subsystems; reactions are grouped by the KEGG pathway of their KEGG reaction, so a group may be only a fragment of its pathway.

1. rxn06711
   2-Chloro-2,5-dihydro-5-oxofuran-2-acetate <-> cis-4-Carboxymethylenebut-2-en-4-olide + Cl-  (cytosol)

2. rxn03786, EC 1.14.11.-
   2 4-Chlorophenoxyacetate + Oxygen <-> 2 4-Chlorophenol + 2 Glyoxylate  (cytosol)

3. 2,5-dichloro-2,5-cyclohexadiene-1,4-diol:NAD+ oxidoreductase, EC 1.3.1.-
   2,5-Dichloro-2,5-cyclohexadiene-1,4-diol + NAD+ <-> 2,5-Dichlorohydroquinone + NADH  (cytosol)

4. rxn03698, EC 1.3.1.119
   3,6-Dichloro-cis-1,2-dihydroxycyclohexa-3,5-diene + NAD+ <-> 3,6-Dichlorocatechol + NADH + H+  (cytosol)

Subsystem: Chlorocyclohexane and chlorobenzene degradation